Organism: Homo sapiens

Regulation collected from pathway and interaction resources:
1. PAK5 (Serine/threonine-protein kinase PAK 5) acts on [this gene product] [HPRD, PhosphoPoint, SPIKE; PMID 16189514]
2. Binding partners, no direction known: AP2B1 [HPRD, SPIKE; PMID 16189514]; CCDC85B [HPRD, SPIKE; PMID 16189514]; FBF1 [HPRD, SPIKE; PMID 16189514, 19060904]; GFAP [HPRD, SPIKE; PMID 16189514]; GOLGA2 [HPRD, SPIKE; PMID 16189514]; KCTD17 [HPRD, SPIKE; PMID 16189514]; KRT15 [HPRD, SPIKE; PMID 16189514]; KRT18 [HPRD, SPIKE; PMID 16189514]; MAD1L1 [HPRD, SPIKE; PMID 16189514]; RPRD1B [HPRD, SPIKE; PMID 16189514]; SDSL [HPRD, SPIKE; PMID 16189514]; STN1 [HPRD, SPIKE; PMID 16189514]; TUBG1 [HINT, HPRD; PMID 21725292, 26496610, 27015882, 29568061, 31862189, 33355144, 35078983, 35271311, 38305685, 38609661, 10562286]; VIM [HPRD, SPIKE; PMID 16189514]

Intercellular roles and location: intracellular

Target: TUBGCP4
Identifier: Q9UGJ1
Protein name: Gamma-tubulin complex component 4